Dormancy in Embryos: Insight from Hydrated Encysted Embryos of an Aquatic Invertebrate
Dormancy in Embryos: Insight from Hydrated Encysted Embryos of an Aquatic Invertebrate. Tamar Ziv, et al. Mol Cell Proteomics. 2017 Oct;16(10):1746-1769. PMC5629262, F8a

The Citrate (TCA) Cycle. A, A KEGG map showing the proteins in association with the Citrate cycle (TCA) pathway. Boxes in gray show the proteins that were identified in rotifer eggs. Boxes in red show proteins that were significantly more abundant in AM versus RE. Yellow boxes show the proteins that were detected only in AM eggs. Statistically significant differences were indicated by 1-Way ANOVA test (FDR p value 0.05, FC>3), B, A comparison of the log2 relative intensities of compounds between AM and RE, as determined by metabolome analyses. Blue columns - AM eggs, Red columns- RE. A star indicates statistical significant differences (t test; p < 0.05).
